One subsystem of Curated model of A. baumannii ATCC 19606 (BioModels MODEL2406250008), a genome-scale metabolic model of Acinetobacter baumannii ATCC 19606 = CIP 70.34 = JCM 6841: 1 reaction and 2 genes.

reaction | equation | compartment | EC | gene rule | PMID
2-Oxoglutarate:proton symporter | External 2-Oxoglutarate [extracellular] + External H+ [extracellular] => 2-Oxoglutarate [cytoplasm] + H+ [cytoplasm] | several | - | PROKKA_03730 or PROKKA_01928 | -

Genes: PROKKA_03730, PROKKA_01928

Subsystem: AKG transport